Reaction: H2O + L-Seryl-L-Glutamine <-> L-Glutamine + L-Serine (SABIO-RK)
MetaNetX Reaction: MNXR131146

Homo sapiens: cytosol nonspecific dipeptidase (EC 3.4.13.18), CNDP2 (Q96KP4). Source: Sequence identification and characterization of human carnosinase and a closely related non-specific dipeptidase (PMID 12473676).
  H2O + L-Seryl-L-Glutamine => L-Serine + L-Glutamine; tissue brain; activated by Mn2+; rate law Michaelis-Menten; recombinant; pH 7.5, 30 °C; concentration(unknown compound) 0.0001 mg/ml, Km(L-Seryl-L-Glutamine) 0.00104 M, concentration(Mn2+) 0.0001 M, kcat/Km(L-Seryl-L-Glutamine) 2.15e+04 M^-1 s^-1